Propanoate degradation in Helicobacter pylori (strain J99 / ATCC 700824) (Campylobacter pylori J99)

Class: Organic acid metabolism

Member: Aconitate hydratase B, gene acnB (jhp_0716), UniProt Q9ZL64, EC 4.2.1.3, 4.2.1.99
  citrate = D-threo-isocitrate [RHEA:10336]
  (2S,3R)-3-hydroxybutane-1,2,3-tricarboxylate = 2-methyl-cis-aconitate + H2O [RHEA:17941]
  Cofactors: [4Fe-4S] cluster
  Function: Involved in the catabolism of short chain fatty acids (SCFA) via the tricarboxylic acid (TCA)(acetyl degradation route) and probably via the 2-methylcitrate cycle I (propionate degradation route). Catalyzes the reversible isomerization of citrate to isocitrate via cis-aconitate. Catalyzes the hydration of 2-methyl-cis-aconitate to yield (2R,3S)-2-methylisocitrate. The apo form of AcnB functions as a RNA-binding regulatory protein.
  Evidence for the pathway: by similarity
